# The Pyocin R2 Phage P2 Tail Fiber Protein (Pyocin R2) Family (TC 9.A.33)

Transporter Classification Database family. Class 9: Incompletely Characterized Transport Systems; subclass 9.A: Recognized transporters of unknown biochemical mechanism.

Pseudomonas aeruginosa produces R-type pyocins that resemble tail fibers of phage P2. These pyocins resemble contractile but non-flexible tail fiber proteins of phage P2. In fact, pyocin R2 is homologous to P2 phage tail fiber proteins and is derived from an ancestral protein sharing a common origin with it. Pyocin R2 (PRF15) is large (701 aas) and has several (~5) regions that may be sufficiently hydrophobic to pass through the membrane as α-helices (Nakayama et al. 2000). R-type pyocins cause depolarization of the cytoplasmic membrane of sensitive cells, and they inhibit active transport. These observations are consistent with, but do not prove pore formation.